Integrative analysis of the pharmaceutical active ingredient and transcriptome of the aerial parts of Glycyrrhiza uralensis under salt stress reveals liquiritin accumulation via ABA-mediated signaling
Integrative analysis of the pharmaceutical active ingredient and transcriptome of the aerial parts of Glycyrrhiza uralensis under salt stress reveals liquiritin accumulation via ABA-mediated signaling. Quan Bi, et al. Mol Genet Genomics. 2022;297(2):333-343. PMC8858602, F3

Expression analysis of the DGEs involved in the liquiritin synthesis pathway. The genes involved in liquiritin synthesis were selected from the reported studies (Koes et al. ; Shimada et al. ; Bibi et al. ). The expression profiles of the detectable DEGs were presented, with pink and blue colors to denote the high or low expression levels. PAL phenylalanineammonialyase, C4H Trans-cinnamate 4-monooxygenase, 4CL 4-coumarate-CoA ligase, ACC Acetyl-CoA carboxylase, CHS Chalcone synthase, II-CHI: type II Chalcone–flavonone isomerase, GT glycosyltransferase
